Pathway figure: Illustration of how irradiated nonparenchymal cells (NPCs) enhance the migration and invasion of hepatocellular carcinoma (HCC)
Paper: Sublethal irradiation promotes the metastatic potential of hepatocellular carcinoma cells. Yulin Cao, et al. Cancer Sci. 2021 Jan;112(1):265-274. PMC7780048, Figure 6
Automatic matches of the figure's words to Homo sapiens gene names (unchecked): MMP8, PRKAG2, PRKAA1, PRKAA2, PRKAB1, PRKAB2, PRKAG1, PRKAG3, MTOR

Caption: Illustration of how irradiated nonparenchymal cells (NPCs) enhance the migration and invasion of hepatocellular carcinoma (HCC). Matrix metalloproteinase‐8 (MMP‐8) secreted by irradiated NPCs enhances the migration and invasion of HCC by regulating the AMPK/mTOR signaling pathway. The red line indicates activation; the green line indicates inhibition
